1,4,5,6-Tetrahydro-6-oxonicotinate (cpd02598) in ModelSEED biochemistry

formula C6H6NO3, charge -1, mass 140.0; SMILES O=C1CCC(C(=O)[O-])C=N1; InChIKey XHRIVGVHPBZDNC-UHFFFAOYSA-M

Synonyms: 1,4,5,6-Tetrahydro-6-oxonicotinic acid; 1,4,5,6-tetrahydro-6-oxonicotinate anion; 6-Oxo-1,4,5,6-tetrahydronicotinate; 6-oxo-1,4,5,6-tetrahydronicotinate; 6-oxo-1,4,5,6-tetrahydropyridine-3-carboxylate

KEGG C04226; MetaCyc CPD-283; ChEBI 57777

Formed in:
- 2 H+ + 6-Hydroxynicotinate + Reducedferredoxin <=> 1,4,5,6-Tetrahydro-6-oxonicotinate + Oxidizedferredoxin (rxn06329, EC 1.3.7.1)
- NH3 + 2-Formylglutarate => 2 H2O + 1,4,5,6-Tetrahydro-6-oxonicotinate (rxn07774, EC 3.5.2.18)
Consumed in:
- 1,4,5,6-Tetrahydro-6-oxonicotinate + Oxidized-ferredoxins <=> 2 H+ + 6-Hydroxynicotinate + Reduced-ferredoxins (rxn18992, EC 1.3.7.1)
- 1,4,5,6-Tetrahydro-6-oxonicotinate + 2 Oxidized-ferredoxins <=> 2 H+ + 6-Hydroxynicotinate + 2 Reduced-ferredoxins (rxn48060, EC 1.3.7.1)
- 1,4,5,6-Tetrahydro-6-oxonicotinate + oxidized 2[4Fe-4S]-[ferredoxin] <=> 2 H+ + 6-Hydroxynicotinate + reduced 2[4Fe-4S]-[ferredoxin] (rxn49125)